DTTP biosynthesis in Bradyrhizobium sp. (strain ORS 278)

Class: Pyrimidine metabolism

Member: Thymidylate synthase, gene thyA (BRADO5578), UniProt A4YZC4, EC 2.1.1.45
  dUMP + (6R)-5,10-methylene-5,6,7,8-tetrahydrofolate = 7,8-dihydrofolate + dTMP [RHEA:12104]
  Location: Cytoplasm
  Evidence for the pathway: by sequence model
